CSNK1D (casein kinase 1, delta)
Signalling relations curated in SPIKE. Organism: Homo sapiens.

- Member of: CK1 (family); CSNK1 (family)
- Downstream: CSNK1D inhibits (-) PER2 by phosphorylation [Etchegaray 2009, PMID 19414593] [Mignot 2007, PMID 17218251]
- Interacts with: PER1 (IP) [PMID 16189514]; GJA1 (IP) [PMID 16189514]; TP53 (IP) [PMID 16713569]; DACT3 (IP) [PMID 21718540]; ARFGAP1 (IP) [PMID 16189514]; DACT2 (IP) [PMID 21718540]; CCNA1 (Y2H) [PMID 17145710]; DACTs (IP) [PMID 21718540]; MCC (Y2H) [PMID 17145710, 17353931]; PER3 (IP) [PMID 16189514]; PER2 [PMID 17218251]; DACT1 (IP) [PMID 21718540]; DVL3 (IP) [PMID 16189514]